# a D-glucoside:ferric c-type cytochrome 3-oxidoreductase
KEGG reaction R13010

Equation:
D-Glucoside + Ferricytochrome c <=> 3-Dehydro-D-glucoside + Ferrocytochrome c

Compounds:
- Ferricytochrome c (C00125, C42H44FeN8O8S2R4)
- Ferrocytochrome c (C00126, C42H44FeN8O8S2R4)
- D-Glucoside (C01798, C6H11O6R)
- 3-Dehydro-D-glucoside (C22515)

Enzymes:
- glucoside 3-dehydrogenase (cytochrome c) (EC 1.1.2.11)

Cross-references:
- RHEA: 71662
